# MYB12 regulon

Organism: Arabidopsis thaliana
Source: AGRIS AtRegNet

Targets (2):
- 4CL1 (AT1G51680), 4-coumarate:CoA ligase 1: direct, Taylor-Teeples et al. 2014, PMID 25533953
- C4H (AT2G30490), cinnamate-4-hydroxylase: direct, Taylor-Teeples et al. 2014, PMID 25533953

Regulator gene: AT2G47460, myb domain protein 12
